Ingenuity pathway analysis reveals the close relationship between 14 of 17 of most relevant genes in rectal cancer
Mutated KRAS Results in Overexpression of DUSP4, a MAP-Kinase Phosphatase, and SMYD3, a Histone Methyltransferase, in Rectal Carcinomas. Jochen Gaedcke, et al. Genes Chromosomes Cancer. ;49(11):1024-1034. PMC3535184, F4

Automatic matches of the figure's words to Homo sapiens gene names (unchecked): MMP25, CLDN1, CLDN3, MMP2, CEP72, IFITM1, FGF18, ASPN, IGHM, PGD, TNF, FUT1, CEBPA, SMPDL3A, GDF15, ETV4, MEF2C, MB, MYOT, ANGPTL1, TRIB3
Automatic matches of the figure's words to Mus musculus gene names (unchecked): Mmp25, Cldn1, Cldn3, Mmp2, Cep72, Ifitm1, Fgf18, Aspn, Ighm, Pgd, Tnf, Fut1, Cebpa, Smpdl3a, Gdf15, Etv4, Mef2c, Mb, Fabp6, Myot, Angptl1, Trib3
